MNXR132876: tyrosinase

Reaction: 4-fluorophenol (MNXM37453) + H2O2 (MNXM732620) = 4-Fluorocatechol (MNXM4363) + H2O (WATER)
Mass and charge balanced.
EC numbers: 1.14.18.1 (tyrosinase)

The same reaction in each source database:
- SABIO-RK 6679: H2O2 + p-Fluorophenol = H2O + 4-Fluorocatechol
